5-methoxycarbonylmethyl-2-thiouridine-tRNA biosynthesis in Saccharomyces cerevisiae (strain YJM789) (Baker's yeast)

Class: tRNA modification

Member: Cytoplasmic tRNA 2-thiolation protein 2, gene NCS2, UniProt A6ZRW4
  Location: Cytoplasm
  Function: Plays a central role in 2-thiolation of mcm(5)S(2)U at tRNA wobble positions of tRNA(Lys), tRNA(Glu) and tRNA(Gln). May act by forming a heterodimer with NCS6 that ligates sulfur from thiocarboxylated URM1 onto the uridine of tRNAs at wobble position. Prior mcm(5) tRNA modification by the elongator complex is required for 2-thiolation. May also be involved in protein urmylation.
  Evidence for the pathway: by sequence model
Member: Cytoplasmic tRNA 2-thiolation protein 1, gene NCS6, UniProt A6ZTX8, EC 2.7.7.-
  Location: Cytoplasm. Mitochondrion
  Function: Plays a central role in 2-thiolation of mcm(5)S(2)U at tRNA wobble positions of tRNA(Lys), tRNA(Glu) and tRNA(Gln). Directly binds tRNAs and probably acts by catalyzing adenylation of tRNAs, an intermediate required for 2-thiolation. It is unclear whether it acts as a sulfurtransferase that transfers sulfur from thiocarboxylated URM1 onto the uridine of tRNAs at wobble position. Prior mcm(5) tRNA modification by the elongator complex is required for 2-thiolation. May also be involved in protein urmylation.
  Evidence for the pathway: by sequence model
Member: Adenylyltransferase and sulfurtransferase UBA4, gene UBA4, UniProt A6ZT19, EC 2.7.7.-, 2.8.1.-
  Cofactors: Zn(2+)
  Location: Cytoplasm, cytosol
  Function: Plays a central role in 2-thiolation of mcm(5)S(2)U at tRNA wobble positions of cytosolic tRNA(Lys), tRNA(Glu) and tRNA(Gln). Acts by mediating the C-terminal thiocarboxylation of sulfur carrier URM1. Its N-terminus first activates URM1 as acyl-adenylate (-COAMP), then the persulfide sulfur on the catalytic cysteine is transferred to URM1 to form thiocarboxylation (-COSH) of its C-terminus. The reaction probably involves hydrogen sulfide that is generated from the persulfide intermediate and that acts as a nucleophile towards URM1. Subsequently, a transient disulfide bond is formed. Does not use thiosulfate as sulfur donor; NFS1 probably acting as a sulfur donor for thiocarboxylation reactions. Prior mcm(5) tRNA modification by the elongator complex is required for 2-thiolation. May also be involved in protein urmylation.
  Evidence for the pathway: by sequence model
Member: Ubiquitin-related modifier 1, gene URM1, UniProt A6ZVR0
  Location: Cytoplasm. Nucleus
  Function: Acts as a sulfur carrier required for 2-thiolation of mcm(5)S(2)U at tRNA wobble positions of cytosolic tRNA(Lys), tRNA(Glu) and tRNA(Gln). Serves as sulfur donor in tRNA 2-thiolation reaction by being thiocarboxylated (-COSH) at its C-terminus by the MOCS3 homolog UBA4. The sulfur is then transferred to tRNA to form 2-thiolation of mcm(5)S(2)U. Prior mcm(5) tRNA modification by the elongator complex is required for 2-thiolation. Also acts as a ubiquitin-like protein (UBL) that is covalently conjugated via an isopeptide bond to lysine residues of target proteins such as AHP1. The thiocarboxylated form serves as substrate for conjugation and oxidative stress specifically induces the formation of UBL-protein conjugates.
  Evidence for the pathway: by sequence model
